# Osmosensing histidine protein kinase SLN1 (SLN1, UniProt P39928)

Organism: Saccharomyces cerevisiae S288C
EC: 2.7.13.3

## Function
Histidine kinase that acts as a osmosensor at the plasma membrane. Part of the bifurcated SLN1-YPD1-SKN7/SSK1 two-component regulatory system, which controls activity of the HOG1 pathway and gene expression in response to changes in the osmolarity of the extracellular environment. Under normal osmotic conditions, the histidine kinase autophosphorylates His-576. This phosphate is subsequently transferred to Asp-1144, from where it is relayed to 'His-64' of the phosphorelay intermediate protein YPD1. Under high osmolarity conditions, the histidine kinase is no longer active.

## Regulation
Osmosensing histidine protein kinase SLN1 inhibits (-) Phosphorylated Osmolarity two-component system protein SSK1
Osmosensing histidine protein kinase SLN1 activates (+) Phosphorelay intermediate protein YPD1